Compound: Lycopsamine
KEGG compound C10347
Also called: 9-Viridiflorylretronecine

Properties:
* Formula: C15H25NO5
* Exact mass: 299.1733
* Mol weight: 299.36

Classification:
* Phytochemical compounds > Alkaloids > Alkaloids derived from ornithine > Pyrrolizidine alkaloids

Cross-references:
* CAS: 10285-07-1
* PubChem: 12533
* ChEBI: 6598
* KNApSAcK: C00002099
* J-GLOBAL: J15.603E
